Ammonium Chloride
organism not stated, Comparative Toxicogenomics Database, MeSH D000643

Ammonium Chloride affects the activity of protein:
- KCNJ1, KCNJ2 (PMID 11687881)

Ammonium Chloride results in increased expression of protein:
- PDK2 (PMID 24719335)

Ammonium Chloride results in increased expression of protein mutant form:
- PDK2 (PMID 24719335)

Effects on cell and tissue processes:
- Ammonium Chloride inhibits the reaction [[TNFRSF8 protein binds to and results in increased import of TNFSF8 protein] which results in increased protein localization to lysosome], in HeLa Cells, Lysosomes (PMID 29431186)
